Pathway: N(7)-methylguanine-tRNA biosynthesis
Organism: Meyerozyma guilliermondii (strain ATCC 6260 / CBS 566 / DSM 6381 / JCM 1539 / NBRC 10279 / NRRL Y-324) (Yeast) (Candida guilliermondii)

Class: tRNA modification

Member: tRNA (guanine-N(7)-)-methyltransferase, gene TRM8, UniProt A5DC23, EC 2.1.1.33
  guanosine(46) in tRNA + S-adenosyl-L-methionine = N(7)-methylguanosine(46) in tRNA + S-adenosyl-L-homocysteine [RHEA:42708]
  Location: Nucleus
  Function: Catalyzes the formation of N(7)-methylguanine at position 46 (m7G46) in tRNA.
  Evidence for the pathway: by sequence model
Member: tRNA (guanine-N(7)-)-methyltransferase non-catalytic subunit TRM82, gene TRM82, UniProt A5DNM7
  Location: Nucleus
  Function: Required for the formation of N(7)-methylguanine at position 46 (m7G46) in tRNA. In the complex, it is required to stabilize and induce conformational changes of the catalytic subunit.
  Evidence for the pathway: by sequence model
